5'-hydroxycotinine (cpd24391) in ModelSEED biochemistry

formula C10H12N2O2, charge 0, mass 192.0; SMILES CN1C(=O)CC[C@@]1(O)c1cccnc1; InChIKey BBNHNZGTKSWIHD-SNVBAGLBSA-N

Synonyms: allohydroxycotinine

MetaCyc CPD-2751

Formed in:
- O2 + cotinine + Reduced-Flavoproteins <=> H2O + H+ + 5'-hydroxycotinine + Oxidized-Flavoproteins (rxn26818, EC 1.14.14.1)
- O2 + Reduced flavin + cotinine <=> H2O + H+ + Flavin + 5'-hydroxycotinine (rxn43273)
Consumed in:
- 5'-hydroxycotinine => 4-(3-pyridyl)-4-oxo-N-methylbutyramide (rxn26820)